MNXR96460: Calcium / sodium antiporter (1:1)

Reaction: Ca(2+) [side 1] + Na(+) [side 2] = Ca(2+) [side 2] + Na(+) [side 1]
Mass and charge balanced. Transport between compartments.

The same reaction in each source database:
- BiGG CAt6: Sodium [cytosol] + Calcium [extracellular] = Calcium [cytosol] + Sodium [extracellular]
- BiGG CAt6pp (Calcium / sodium antiporter (1:1)): Sodium [cytosol] + Calcium [periplasm] = Calcium [cytosol] + Sodium [periplasm]
- Rhea 29255: Ca(2+)(in) + Na(+)(out) = Ca(2+)(out) + Na(+)(in)
- ModelSEED rxn08188 (calcium / sodium antiporter (1:1); CAt6pp; calcium / sodium antiporter): Ca2+ [inside] + Na+ [outside] = Ca2+ [outside] + Na+ [inside]
- ModelSEED rxn10448 (calcium / sodium antiporter; CAt6; calcium / sodium antiporter (1:1)): Ca2+ [inside] + Na+ [outside] = Ca2+ [outside] + Na+ [inside]
